Organism: Sulfurimonas denitrificans (strain ATCC 33889 / DSM 1251) (Thiomicrospira denitrificans (strain ATCC 33889 / DSM 1251))

Sub-pathway: L-valine from pyruvate
Step 2 of 4: Ketol-acid reductoisomerase (NADP(+)), gene ilvC (Suden_0541), UniProt Q30T61, EC 1.1.1.86
  (2R)-2,3-dihydroxy-3-methylbutanoate + NADP(+) = (2S)-2-acetolactate + NADPH + H(+) [RHEA:22068]
  (2R,3R)-2,3-dihydroxy-3-methylpentanoate + NADP(+) = (S)-2-ethyl-2-hydroxy-3-oxobutanoate + NADPH + H(+) [RHEA:13493]
  Cofactors: Mg(2+)
  Function: Involved in the biosynthesis of branched-chain amino acids (BCAA). Catalyzes an alkyl-migration followed by a ketol-acid reduction of (S)-2-acetolactate (S2AL) to yield (R)-2,3-dihydroxy-isovalerate. In the isomerase reaction, S2AL is rearranged via a Mg-dependent methyl migration to produce 3-hydroxy-3-methyl-2-ketobutyrate (HMKB). In the reductase reaction, this 2-ketoacid undergoes a metal-dependent reduction by NADPH to yield (R)-2,3-dihydroxy-isovalerate.
  Evidence for the pathway: by sequence model
Step 3 of 4: Dihydroxy-acid dehydratase, gene ilvD (Suden_0065), UniProt Q30UI5, EC 4.2.1.9
  (2R)-2,3-dihydroxy-3-methylbutanoate => 3-methyl-2-oxobutanoate + H2O [RHEA:24809]
  (2R,3R)-2,3-dihydroxy-3-methylpentanoate => (S)-3-methyl-2-oxopentanoate + H2O [RHEA:27694]
  Cofactors: [2Fe-2S] cluster, Mg(2+)
  Evidence for the pathway: by sequence model

Pathway: L-valine biosynthesis (amino-acid biosynthesis) in Sulfurimonas denitrificans (strain ATCC 33889 / DSM 1251) (Thiomicrospira denitrificans (strain ATCC 33889 / DSM 1251)).
